dtwd2 (ZFIN:ZDB-GENE-120215-183)
GO-CAM causal activity model. Organism: Danio rerio.

Annotated activities:
- dtwd2 acts causally upstream of or within somite development [mutant phenotype: PMID 25533962]